# PucR regulon

Organism: Bacillus subtilis 168
Source: DBTBS 4.1
Positions: relative to the transcription start

regulation of puc genes (purine degradation)

Activated targets (7):
- guaD: SigA promoter, site CCCCCAAATACTTTGTTTATTTTGCACTTTTTTAAG at -72:-37, Beier L, et al. (2002): DP
Operon yurHG
  - yurH: SigA promoter, site TGGATACTGTGGCTAAAAAATAAACGTTTTTTTGGT at -81:-46, Beier L, et al. (2002): DP
  - yurG
- pucH, allantoinase: SigA promoter, site TCTATAAAAACATTGGTTAAGGTGAATAATTTTCAATAGGA at -92:-52, Beier L, et al. (2002): DP
- ywoE: SigA promoter, site TGTCTCTTTTTCTTGTTTAAGCTGTTCAAATACAAACGGGAAAATTGTATA at -96:-46, Beier L, et al. (2002): DP
Operon pucRJKLM
  - pucJ, uric acid permease: SigA promoter, site AAACGAATCGTTTTTCGTCACTTTCAGCA at -96:-68, Beier L, et al. (2002): DP
Operon ureABC
  - ureA, urease (gamma subunit): SigA promoter, site AAGAAGCTGATTTGGTCAAGGTAAC at -78:-54, Brandenburg JL, et al. (2002): RG

Repressed targets (1):
Operon pucABCDE
  - pucA, xanthine dehydrogenase molybdopterin recruitment factor: SigA promoter, Beier L, et al. (2001): DB

Regulator gene: transcriptional regulator of the purine degradation operon
Consensus sequence: WWWCNTTGGTTAA
